Relations of Homo sapiens LINC02893 in Comparative Toxicogenomics Database, through Pathway Commons

LINC02893 is affected by sodium arsenite [PMID 34032870].